EC 2.1.1.192: 23S rRNA (adenine2503-C2)-methyltransferase (BRENDA) (part 2 of 2)
Reaction: 2 S-adenosyl-L-methionine + adenine2503 in 23S rRNA + 2 reduced [2Fe-2S] ferredoxin = S-adenosyl-L-homocysteine + L-methionine + 5'-deoxyadenosine + 2-methyladenine2503 in 23S rRNA + 2 oxidized [2Fe-2S] ferredoxin

Protein in Thermus thermophilus: rlmN (Q5SGZ3) (gene rlmN) [Atkinson 2013]
Reaction and mechanism in Thermus thermophilus: 2 S-adenosyl-L-methionine + adenine2503 in 23S rRNA + 2 reduced [2Fe-2S] ferredoxin = S-adenosyl-L-homocysteine + L-methionine + 5'-deoxyadenosine + 2-methyladenine2503 in 23S rRNA + 2 oxidized [2Fe-2S] ferredoxin (the enzyme uses a mechanism involving radical S-adenosyl methionine to methylate RNA via an intermediate with a methylated cysteine in the enzyme and a transient cross-linking to the RNA) [Atkinson 2013]
Natural substrates and products in Thermus thermophilus: 2 S-adenosyl-L-methionine + adenine2503 in 23S rRNA + 2 reduced [4Fe-4S] ferredoxin -> S-adenosyl-L-homocysteine + L-methionine + 5'-deoxyadenosine + 2-methyladenine2503 in 23S rRNA + 2 oxidized [4Fe-4S] ferredoxin [Atkinson 2013]
Cofactors in Thermus thermophilus: S-adenosyl-L-methionine [Atkinson 2013]
Function in Thermus thermophilus: evolution (comparative sequence analysis identifies differentially conserved residues that indicate functional sequence divergence between the two classes of Cfr and RlmN-like sequences. The enzymes are homologous and use the same mechanism involving radical S-adenosyl methionine to methylate RNA via an intermediate involving a methylated cysteine in the enzyme and a transient cross-linking to the RNA, but they differ in which carbon atom in the adenine they methylate. The differentiation between the two classes is supported by experimental evidence from antibiotic resistance, primer extensions, and mass spectrometry. The Cfr- and RlmN-specific conserved sites provide a very good indication of whether a gene is Cfr-like or RlmN-like. Most bacteria have an rlmN-like gene and all those that have a cfr-like gene also have an rlmN-like gene, evolutionary aspects of the bacterial distribution of Cfr and RlmN-like enzymes, overview) [Atkinson 2013]; physiological function (the RlmN methyltransferase primarily methylates C-2 in A2503 of 23S rRNA in the peptidyl transferase region of bacterial ribosomes. Enzyme RlmN does not confer resistance to antibiotics) [Atkinson 2013]
Cloning in Thermus thermophilus: gene rlmN, sequence comparisons and phylogenetic analysis, primer extension analysis, cloning and expression in Escherichia coli strains TOP10 and AS19 [Atkinson 2013]
Names used in Thermus thermophilus: RlmN methyltransferase [Atkinson 2013]

Protein in Clostridioides difficile: studied in [Gumkowski 2019]
Substrates and products in Clostridioides difficile: 2 S-adenosyl-L-methionine + adenine in 155mer RNA -> S-adenosyl-L-homocysteine + L-methionine + 5'-deoxyadenosine + 2-methyladenine in 155mer RNA [Gumkowski 2019]
Metals and ions in Clostridioides difficile: Iron (4.4 mol iron per mol of protein) [Gumkowski 2019]
Variants in Clostridioides difficile: C363A (mutation in putative metyl-binding residue, substitution alters iron-sulfur cluster stability. Mutant exhibits negligible activity) [Gumkowski 2019]; Cfr contains an additional Cys-rich C-terminal domain that binds a mononuclear Fe2+ ion in a rubredoxin-type Cys4 motif. The C-terminal domain can be truncated with minimal impact on Cfr activity, but the rate of turnover is decreased upon disruption of the Fe2+-binding site by Zn2+ substitution or ligand mutation [Gumkowski 2019]
Names used in Clostridioides difficile: Cfr [Gumkowski 2019]

Protein in Bacillus subtilis 168: rlmN (O34617) (subsp. subtilis, gene rlmN) [Atkinson 2013]
Natural substrates and products in Bacillus subtilis 168: 2 S-adenosyl-L-methionine + adenine2503 in 23S rRNA + 2 reduced [4Fe-4S] ferredoxin -> S-adenosyl-L-homocysteine + L-methionine + 5'-deoxyadenosine + 2-methyladenine2503 in 23S rRNA + 2 oxidized [4Fe-4S] ferredoxin [Atkinson 2013]

Protein in Thermus thermophilus HB8 / ATCC 27634 / DSM 579: rlmN (Q5SGZ3) (gene rlmN) [Atkinson 2013]
Natural substrates and products in Thermus thermophilus HB8 / ATCC 27634 / DSM 579: 2 S-adenosyl-L-methionine + adenine2503 in 23S rRNA + 2 reduced [4Fe-4S] ferredoxin -> S-adenosyl-L-homocysteine + L-methionine + 5'-deoxyadenosine + 2-methyladenine2503 in 23S rRNA + 2 oxidized [4Fe-4S] ferredoxin [Atkinson 2013]

References:
[Atkinson 2013] Atkinson, G.C.; Hansen, L.H.; Tenson, T.; Rasmussen, A.; Kirpekar, F.; Vester, B. Distinction between the Cfr methyltransferase conferring antibiotic resistance and the housekeeping RlmN methyltransferase (2013), Antimicrob. Agents Chemother., 57, 4019-4026.
[Gumkowski 2019] Gumkowski, J.D.; Martinie, R.J.; Corrigan, P.S.; Pan, J.; Bauerle, M.R.; Almarei, M.; Booker, S.J.; Silakov, A.; Krebs, C.; Boal, A.K. Analysis of RNA methylation by phylogenetically diverse Cfr radical S-adenosylmethionine enzymes reveals an iron-binding accessory domain in a clostridial enzyme (2019), Biochemistry, 58, 3169-3184 .